Organism: Escherichia coli O9:H4 (strain HS)

Sub-pathway: L-tryptophan from chorismate
Step 5 of 5: Tryptophan synthase alpha chain, gene trpA (EcHS_A1369), UniProt A7ZZJ6, EC 4.2.1.20
  (1S,2R)-1-C-(indol-3-yl)glycerol 3-phosphate + L-serine = D-glyceraldehyde 3-phosphate + L-tryptophan + H2O [RHEA:10532]
  Function: The alpha subunit is responsible for the aldol cleavage of indoleglycerol phosphate to indole and glyceraldehyde 3-phosphate.
  Evidence for the pathway: by sequence model
Step 5 of 5: Tryptophan synthase beta chain, gene trpB (EcHS_A1370), UniProt A7ZZJ7, EC 4.2.1.20
  (1S,2R)-1-C-(indol-3-yl)glycerol 3-phosphate + L-serine = D-glyceraldehyde 3-phosphate + L-tryptophan + H2O [RHEA:10532]
  Cofactors: pyridoxal 5'-phosphate
  Evidence for the pathway: by sequence model

Pathway: L-tryptophan biosynthesis (amino-acid biosynthesis) in Escherichia coli O9:H4 (strain HS).
